C1d-C5a:C1b-*:C1a+C6a+O1a-C1a+C6a+O5a
KEGG reaction class RC01205 (atom-type changes at the reaction centre, the different atoms and the matched atoms)

[Substrate-product pairs]
  Pyruvate / (S)-2-Methylmalate
  Pyruvate / (3S)-Citramalyl-CoA
  Pyruvate / Parapyruvate
  Pyruvate / (R)-2-Methylmalate
  Pyruvate / (3R)-Citramalyl-CoA

[Reactions]
  (S)-2-Methylmalate <=> Acetate + Pyruvate (R00325)
  (3S)-Citramalyl-CoA <=> Acetyl-CoA + Pyruvate (R00237)
  Parapyruvate <=> 2 Pyruvate (R00008)
  Acetyl-CoA + Pyruvate + H2O <=> (R)-2-Methylmalate + CoA (R07399)
  (3R)-Citramalyl-CoA <=> Acetyl-CoA + Pyruvate (R10674)

[Pathways]
  Valine, leucine and isoleucine biosynthesis (rn00290)
  Benzoate degradation (rn00362)
  C5-Branched dibasic acid metabolism (rn00660)
  Other carbon fixation pathways (rn00720)
  Metabolic pathways (rn01100)
  Microbial metabolism in diverse environments (rn01120)
  Carbon metabolism (rn01200)
  2-Oxocarboxylic acid metabolism (rn01210)
  Biosynthesis of amino acids (rn01230)

[Orthologs]
  malyl-CoA/(S)-citramalyl-CoA lyase [EC:4.1.3.24 4.1.3.25] (K08691)
  (R)-citramalate synthase [EC:2.3.3.21] (K09011)
  4-hydroxy-4-methyl-2-oxoglutarate aldolase [EC:4.1.3.17] (K10218)
  (S)-citramalyl-CoA lyase [EC:4.1.3.25] (K11390)
  (S)-citramalyl-CoA lyase [EC:4.1.3.25] (K18292)
  (R)-citramalyl-CoA lyase [EC:4.1.3.46] (K18314)
